BAAT (Homo sapiens): relations recorded in Recon X
The pairs below are inferred automatically from reactions and complexes. Any citations are for those, not for the pair itself.

BAAT catalyses a step that follows the step catalysed by AACS [PMID 9153233, 10092594, 10578051, 10817395, 10843999, 10884298 and 8 more]; AANAT [PMID 8661026, 9153233, 10092594, 10578051, 10817395, 10884298 and 7 more]; ABCD1 [PMID 9153233, 10092594, 10578051, 16103133, 16940157]; ACAA1 [PMID 1679347, 7487879, 7649996, 7775433, 7923814, 8188243 and 24 more]; ACAT2 [PMID 9153233, 10092594, 10578051, 10817395, 10884298, 10944470 and 7 more]; ACOT12 [PMID 238571, 2901103, 6109001, 9153233, 10092594, 10578051 and 13 more]; ACOT2 [PMID 9153233, 10092594, 10578051, 10817395, 10884298, 10944470 and 6 more]; ACOT4 [PMID 9153233, 10092594, 10578051, 10817395, 10884298, 10944470 and 8 more]; ACOT6 [PMID 9153233, 10092594, 10578051, 10817395, 10884298, 10944470 and 6 more]; ACOT8 [PMID 1121274, 3746130, 6378901, 9153233, 10092594, 10578051 and 12 more]; ACOX1 [PMID 9153233, 10092594, 10578051, 11124748, 16103133, 16940157]; ACOX3 [PMID 1679347, 7487879, 8188243, 11013297, 11591435, 12814641 and 1 more]; ACP2 [PMID 3741411, 6884990, 9153233, 10092594, 10578051, 10817395 and 11 more]; ACP3 [PMID 3741411, 6884990, 9153233, 10092594, 10578051, 10817395 and 11 more]; ACP5 [PMID 3741411, 6884990, 9153233, 10092594, 10578051, 10817395 and 11 more]; ACP6 [PMID 3741411, 6884990, 9153233, 10092594, 10578051, 10817395 and 11 more]; ACSBG2 [PMID 11980911, 16868315, 17762044]; ACSL1 [PMID 1531127, 9153233, 9784915, 10092594, 10479480, 10578051 and 14 more]; ACSL3 [PMID 1531127, 9153233, 9784915, 10092594, 10479480, 10578051 and 14 more]; ACSL4 [PMID 9153233, 9784915, 10092594, 10479480, 10578051, 10675551 and 13 more]; ACSL5 [PMID 1531127, 9153233, 9784915, 10092594, 10479480, 10578051 and 13 more]; ACSS2 [PMID 10843999, 11980911, 12623130]; ADK [PMID 11980911]; ADSL [PMID 1302001, 2004782, 11980911]; AGPAT1 [PMID 9153233, 10092594, 10578051, 10817395, 10884298, 10944470 and 6 more].
BAAT catalyses a step that follows the step catalysed by AGPAT2 [PMID 9153233, 10092594, 10578051, 10817395, 10884298, 10944470 and 6 more]; AGPAT4 [PMID 9153233, 10092594, 10578051, 10817395, 10884298, 10944470 and 6 more]; AGPAT5 [PMID 9153233, 10092594, 10578051, 10817395, 10884298, 10944470 and 6 more]; AGXT [PMID 1703535, 6783036, 9038835, 9783918, 11980911]; AK1 [PMID 11980911]; AK5 [PMID 9434148, 11980911]; AK7 [PMID 11980911]; ALDH1A3 [PMID 6884990, 9153233, 10092594, 10578051, 10817395, 10884298 and 10 more]; ALDH3A1 [PMID 6884990, 9153233, 10092594, 10578051, 10817395, 10884298 and 10 more]; ALDH3B1 [PMID 6884990, 9153233, 10092594, 10578051, 10817395, 10884298 and 10 more]; ALDH3B2 [PMID 6884990, 9153233, 10092594, 10578051, 10817395, 10884298 and 10 more]; ALDOB [PMID 1735445, 1988962, 2355017, 6361812, 7892212, 9153233 and 11 more]; ALDOC [PMID 1735445, 1988962, 2355017, 6361812, 7892212, 9153233 and 11 more]; ALPG [PMID 3741411, 6884990, 9153233, 10092594, 10578051, 10817395 and 11 more]; ALPI [PMID 3741411, 6884990, 9153233, 10092594, 10578051, 10817395 and 11 more]; ALPL [PMID 3741411, 6884990, 9153233, 10092594, 10578051, 10817395 and 11 more]; ALPP [PMID 3741411, 6884990, 9153233, 10092594, 10578051, 10817395 and 11 more]; ANPEP [PMID 11980911, 12675513]; APRT [PMID 11980911, 14674717, 15196008]; ASNS [PMID 2564390, 2886907, 11980911]; BPNT1 [PMID 10224133, 11980911]; CH25H [PMID 12679481]; CHAT [PMID 9153233, 10092594, 10578051, 10817395, 10861222, 10884298 and 7 more]; CNDP1 [PMID 4919261, 6993048, 11980911, 12473676, 20178671]; CNDP2 [PMID 964683, 4074331, 4919261, 6993048, 11980911, 12473676 and 2 more].
BAAT catalyses a step that follows the step catalysed by COASY [PMID 9153233, 10092594, 10578051, 10817395, 10884298, 10944470 and 6 more]; CPT1A [PMID 44, 1988962, 3955080, 7551818, 7977144, 8214594 and 42 more]; CPT1B [PMID 44, 1988962, 3955080, 7551818, 7977144, 8214594 and 42 more]; CPT1C [PMID 44, 1988962, 3955080, 7551818, 7977144, 8214594 and 42 more]; CPT2 [PMID 44, 1988962, 3955080, 7551818, 7977144, 8214594 and 42 more]; CRAT [PMID 7654220, 7829107, 9153233, 10092594, 10578051, 10817395 and 9 more]; CROT [PMID 2005, 7829107, 9153233, 10092594, 10578051, 10817395 and 12 more]; DGAT1 [PMID 9153233, 10092594, 10578051, 10817395, 10884298, 10944470 and 7 more]; DGAT2 [PMID 9153233, 10092594, 10578051, 10817395, 10884298, 10944470 and 7 more]; DPEP1 [PMID 964683, 4074331, 6293969, 11980911]; EHHADH [PMID 1679347, 7487879, 8188243, 9153233, 10092594, 10578051 and 6 more]; ELOVL4 [PMID 9153233, 10092594, 10578051, 10817395, 10884298, 10944470 and 8 more]; ENPP1 [PMID 1315502, 3741411, 6884990, 9153233, 10092594, 10578051 and 12 more]; FAM227B [PMID 448355, 487087, 11980911]; FASN [PMID 2669958, 9153233, 9759482, 10092594, 10578051, 10817395 and 12 more]; GAD1 [PMID 10884298, 11980911]; GAD2 [PMID 10884298, 11980911]; GALK1 [PMID 448355, 487087, 11980911]; GATM [PMID 8547310, 11980911]; GMPS [PMID 11980911]; GNPAT [PMID 9153233, 9459311, 10092594, 10578051, 10817395, 10884298 and 7 more]; GNPNAT1 [PMID 9153233, 10092594, 10578051, 10817395, 10884298, 10944470 and 6 more]; GPAT4 [PMID 9153233, 10092594, 10578051, 10817395, 10884298, 10944470 and 6 more]; GPD2 [PMID 1924964, 2009071, 2884217, 7341659, 9153233, 10092594 and 11 more]; GRHPR [PMID 216417, 2537226, 2689175, 6252205, 9038835, 16753811].
BAAT catalyses a step that follows the step catalysed by HACD1 [PMID 8602861, 8661012, 10395894, 10721716, 11980911, 15489334]; HACD2 [PMID 8602861, 8661012, 10395894, 10721716, 11980911, 15489334]; HIBCH [PMID 8824301, 9153233, 10092594, 10578051, 10817395, 10884298 and 7 more]; HLCS [PMID 11980911]; HMGCR [PMID 6833883, 9153233, 10092594, 10578051, 10817395, 10884298 and 9 more]; HMGCS1 [PMID 1358203, 9153233, 10092594, 10578051, 10817395, 10884298 and 7 more]; HMGCS2 [PMID 1358203, 9153233, 10092594, 10578051, 10817395, 10884298 and 7 more]; HSD17B4 [PMID 1679347, 7487879, 8188243, 9153233, 10092594, 10578051 and 7 more]; HSD3B1 [PMID 1401999, 10599696, 11067870, 11454857, 12679481]; HSD3B2 [PMID 1401999, 10599696, 11067870, 11454857, 12679481]; HSD3B7 [PMID 12679481]; IDH1 [PMID 1735445, 1988962, 2355017, 6361812, 7892212, 9153233 and 11 more]; IDH2 [PMID 1735445, 1988962, 2355017, 6361812, 7892212, 9153233 and 11 more]; ITPA [PMID 1735445, 1988962, 2355017, 6361812, 7892212, 9153233 and 11 more]; LAP3 [PMID 11980911, 12675513]; LEFTY1 [PMID 438652, 6173037, 9153233, 10092594, 10578051, 10749848 and 10 more]; MLYCD [PMID 11013297, 12123667, 12955715]; MOGAT1 [PMID 9153233, 10092594, 10578051, 10817395, 10884298, 10944470 and 6 more]; MOGAT2 [PMID 9153233, 10092594, 10578051, 10817395, 10884298, 10944470 and 6 more]; NADSYN1 [PMID 11980911]; NUDT12 [PMID 3741411, 6884990, 9153233, 10092594, 10578051, 10817395 and 11 more]; NUDT2 [PMID 7767787, 9479504, 11980911]; NUDT5 [PMID 10567213, 10722730, 11980911, 12717453]; OLAH [PMID 9153233, 9159116, 10092594, 10578051, 16103133, 16940157]; OXSM [PMID 9759482, 11980911, 14598172, 18406340].
BAAT catalyses a step that follows the step catalysed by PDE10A [PMID 8884271, 9210593, 9419816, 10725373, 10872825, 10906126 and 14 more]; PDE11A [PMID 8884271, 9210593, 9419816, 10725373, 10872825, 10906126 and 14 more]; PDE1B [PMID 8884271, 9210593, 9419816, 10725373, 10872825, 10906126 and 14 more]; PDE1C [PMID 8884271, 9210593, 9419816, 10725373, 10872825, 10906126 and 14 more]; PDE3A [PMID 8884271, 9210593, 9419816, 10725373, 10872825, 10906126 and 14 more]; PDE4A [PMID 8884271, 9210593, 9419816, 10725373, 10872825, 10906126 and 14 more]; PDE4B [PMID 8884271, 9210593, 9419816, 10725373, 10872825, 10906126 and 14 more]; PDE4D [PMID 8884271, 9210593, 9419816, 10725373, 10872825, 10906126 and 14 more]; PDE7B [PMID 8884271, 9210593, 9419816, 10725373, 10872825, 10906126 and 14 more]; PDE8B [PMID 8884271, 9210593, 9419816, 10725373, 10872825, 10906126 and 14 more]; PEPD [PMID 2317925, 11980911, 14580160, 15552267, 18340504]; PIGW [PMID 9153233, 10092594, 10578051, 10817395, 10884298, 10944470 and 7 more]; PIPOX [PMID 10642506, 11980911]; PPCS [PMID 11980911]; PRPS1 [PMID 11980911]; PRPS2 [PMID 11980911]; PYCR1 [PMID 438652, 6173037, 9153233, 10092594, 10578051, 10749848 and 10 more]; PYCR2 [PMID 438652, 6173037, 9153233, 10092594, 10578051, 10749848 and 10 more]; PYCR3 [PMID 438652, 6173037, 9153233, 10092594, 10578051, 10749848 and 10 more]; RPL14 [PMID 9153233, 10092594, 10479480, 10578051, 16103133, 16940157]; RRM1 [PMID 1324004, 2206910, 9153233, 10092594, 10578051, 10884298 and 11 more]; RRM2 [PMID 1324004, 2206910, 9153233, 10092594, 10578051, 10884298 and 11 more]; RRM2B [PMID 1324004, 2206910, 9153233, 10092594, 10578051, 10884298 and 11 more]; SAT1 [PMID 9153233, 10092594, 10578051, 10817395, 10884298, 10944470 and 7 more]; SAT2 [PMID 9153233, 10092594, 10578051, 10817395, 10884298, 10944470 and 7 more].
BAAT catalyses a step that follows the step catalysed by SCP2 [PMID 1703300, 8034703, 9153233, 10092594, 10578051, 10706581 and 10 more]; SEPHS1 [PMID 6461656, 8811175, 11980911]; SHMT1 [PMID 627563, 8505317, 8611185, 9038835, 11980911]; SLC10A2 [PMID 7592981, 8132774, 9109432, 10817395, 10944470, 11454857 and 2 more]; SLC11A2 [PMID 11076394, 11076396, 11980911, 14579113]; SLC13A3 [PMID 11076394, 11076396, 11980911, 14579113]; SLC25A16 [PMID 9153233, 10092594, 10578051, 10817395, 10884298, 10944470 and 7 more]; SLC27A2 [PMID 9153233, 9784915, 10092594, 10198260, 10479480, 10578051 and 20 more]; SLC27A3 [PMID 11980911, 16357361, 16868315, 17495600, 17901542]; SLC27A4 [PMID 9, 2009, 10518211, 11980911, 12856180, 16357361 and 4 more]; SLC27A5 [PMID 2037576, 8034703, 9153233, 10092594, 10479480, 10578051 and 12 more]; SLC27A6 [PMID 11980911, 16357361, 16868315, 17495600, 17901542]; SLC33A1 [PMID 9153233, 10092594, 10578051, 10817395, 10884298, 10944470 and 6 more]; SLC36A1 [PMID 10884298, 11390972, 11959859, 11980911, 12809675, 15345686 and 4 more]; SLC38A1 [PMID 10747860, 10891391, 10930503, 11325958, 11342143, 11414754 and 1 more]; SLC38A2 [PMID 10747860, 10891391, 10930503, 11325958, 11342143, 11414754 and 1 more]; SLC38A4 [PMID 10747860, 10891391, 10930503, 11325958, 11342143, 11414754 and 1 more]; SLC38A5 [PMID 11980911, 12845534, 18195088]; SLC3A2 [PMID 10734121, 10863037, 11980911, 14770310]; SLC6A14 [PMID 10747860, 10891391, 10930503, 11325958, 11342143, 11414754 and 1 more]; SLC6A5 [PMID 11980911, 12719981]; SLC6A6 [PMID 1324004, 2206910, 8010975, 10884298, 11980911, 12719981 and 4 more]; SLC7A10 [PMID 10734121, 10863037, 11980911, 14770310]; SLC7A5 [PMID 11980911, 14770309, 14770310]; SLC7A6 [PMID 11980911, 14770309, 14770310].
BAAT catalyses a step that follows the step catalysed by SLC7A8 [PMID 10734121, 10863037, 11980911, 14770310]; SLC7A9 [PMID 10817395, 10944470, 11013297, 11076394, 11076396, 11454857 and 4 more]; SLCO1A2 [PMID 9007731, 9334206, 10817395, 10944470, 11454857, 11673457 and 1 more]; SLCO1B1 [PMID 9007731, 9334206, 10817395, 10944470, 11454857, 11673457 and 1 more]; SOAT1 [PMID 8407899, 9153233, 10092594, 10578051, 10817395, 10884298 and 8 more]; SOAT2 [PMID 9153233, 10092594, 10578051, 10817395, 10884298, 10944470 and 6 more]; SPTLC1 [PMID 9153233, 10092594, 10578051, 10817395, 10884298, 10944470 and 6 more]; SPTLC2 [PMID 9153233, 10092594, 10578051, 10817395, 10884298, 10944470 and 6 more]; TPP1 [PMID 3293467, 4778946, 6746633, 7171621, 11980911]; TUBA8 [PMID 9153233, 10092594, 10578051, 11124748, 16103133, 16940157].
BAAT catalyses a step that precedes the step catalysed by AACS [PMID 2037576, 7061490, 8034703, 9153233, 10092594, 10578051 and 15 more]; ABCB11 [PMID 2037576, 8034703, 9738950, 9806540, 9813153, 10817395 and 9 more]; ABCD1 [PMID 9153233, 10092594, 10578051, 16103133, 16940157]; ACAA1 [PMID 1679347, 3821403, 6766863, 7487879, 7649996, 7775433 and 43 more]; ACAT2 [PMID 9153233, 10092594, 10578051, 10817395, 10884298, 10944470 and 7 more]; ACLY [PMID 1371749, 2037576, 2295639, 8034703, 9153233, 10092594 and 19 more]; ACOT12 [PMID 238571, 2901103, 9153233, 10092594, 10578051, 10817395 and 10 more]; ACOT4 [PMID 9153233, 10092594, 10578051, 10817395, 10884298, 10944470 and 6 more]; ACOT6 [PMID 9153233, 10092594, 10578051, 10817395, 10884298, 10944470 and 6 more]; ACOT8 [PMID 1121274, 3746130, 6378901, 9153233, 10092594, 10578051 and 10 more]; ACOX1 [PMID 3821403, 7876265, 9153233, 9827430, 10092594, 10578051 and 21 more]; ACOX2 [PMID 11673457, 12054595]; ACOX3 [PMID 1679347, 7487879, 8188243, 9153233, 10092594, 10578051 and 13 more]; ACP2 [PMID 3741411, 6884990, 9153233, 10092594, 10578051, 10817395 and 11 more]; ACP3 [PMID 3741411, 6884990, 9153233, 10092594, 10578051, 10817395 and 11 more]; ACP5 [PMID 3741411, 6884990, 9153233, 10092594, 10578051, 10817395 and 11 more]; ACP6 [PMID 3741411, 6884990, 9153233, 10092594, 10578051, 10817395 and 11 more]; ACSBG2 [PMID 2037576, 8034703, 9153233, 10092594, 10578051, 10817395 and 15 more]; ACSL1 [PMID 1531127, 2037576, 8034703, 9153233, 9784915, 10092594 and 21 more]; ACSL3 [PMID 1531127, 2037576, 8034703, 9153233, 9784915, 10092594 and 25 more]; ACSL4 [PMID 2037576, 8034703, 9153233, 9784915, 10092594, 10479480 and 21 more]; ACSL5 [PMID 1531127, 2037576, 8034703, 9153233, 9784915, 10092594 and 20 more]; ACSS2 [PMID 2037576, 8034703, 9153233, 10092594, 10578051, 10817395 and 12 more]; AK1 [PMID 11980911]; AK5 [PMID 9434148, 11980911].
BAAT catalyses a step that precedes the step catalysed by AK7 [PMID 11980911]; ALDH1A3 [PMID 6884990, 9153233, 10092594, 10578051, 10817395, 10884298 and 10 more]; ALDH3A1 [PMID 6884990, 9153233, 10092594, 10578051, 10817395, 10884298 and 10 more]; ALDH3B1 [PMID 6884990, 9153233, 10092594, 10578051, 10817395, 10884298 and 10 more]; ALDH3B2 [PMID 6884990, 9153233, 10092594, 10578051, 10817395, 10884298 and 10 more]; ALDOB [PMID 1735445, 1988962, 2355017, 6361812, 7892212, 9153233 and 11 more]; ALDOC [PMID 1735445, 1988962, 2355017, 6361812, 7892212, 9153233 and 11 more]; ALPG [PMID 3741411, 6884990, 9153233, 10092594, 10578051, 10817395 and 11 more]; ALPI [PMID 3741411, 6884990, 9153233, 10092594, 10578051, 10817395 and 11 more]; ALPL [PMID 3741411, 6884990, 9153233, 10092594, 10578051, 10817395 and 11 more]; ALPP [PMID 3741411, 6884990, 9153233, 10092594, 10578051, 10817395 and 11 more]; AMPD1 [PMID 1400401, 2345176, 11980911]; AMPD2 [PMID 1400401, 2345176, 11980911]; AMPD3 [PMID 1400401, 2345176, 11980911]; BPGM [PMID 216417, 254224, 2537226, 6252205, 16753811, 28245076 and 1 more]; CHAT [PMID 9153233, 10092594, 10578051, 10817395, 10861222, 10884298 and 7 more]; CNDP1 [PMID 4919261, 6993048, 11980911, 12473676, 20178671]; CNDP2 [PMID 964683, 4074331, 4919261, 6993048, 11980911, 12473676 and 1 more]; CPT1A [PMID 44, 1988962, 3955080, 7551818, 7977144, 8214594 and 43 more]; CPT1B [PMID 44, 1988962, 3955080, 7551818, 7977144, 8214594 and 43 more]; CPT1C [PMID 44, 1988962, 3955080, 7551818, 7977144, 8214594 and 42 more]; CPT2 [PMID 44, 1528846, 1988962, 3955080, 7551818, 7977144 and 43 more]; CRAT [PMID 7654220, 7829107, 9153233, 10092594, 10578051, 10817395 and 9 more]; CROT [PMID 2005, 7829107, 9153233, 10092594, 10578051, 10817395 and 12 more]; CYP7B1 [PMID 12679481].
BAAT catalyses a step that precedes the step catalysed by CYP8B1 [PMID 12679481]; DPEP1 [PMID 964683, 4074331, 11980911]; EHHADH [PMID 1679347, 7487879, 8188243, 9153233, 10092594, 10578051 and 12 more]; ENPP1 [PMID 3741411, 6884990, 9153233, 10092594, 10578051, 10817395 and 11 more]; FASN [PMID 9153233, 9759482, 10092594, 10578051, 10817395, 10884298 and 11 more]; GATM [PMID 8547310, 11980911]; GLYCTK [PMID 4561013, 9153233, 10092594, 10578051, 10817395, 10884298 and 8 more]; GNMT [PMID 10843803, 11810299, 11980911]; GPD2 [PMID 1924964, 2009071, 2884217, 7341659, 9153233, 10092594 and 11 more]; GSS [PMID 11980911]; HSD17B4 [PMID 1679347, 3821403, 7487879, 7876265, 8188243, 9153233 and 27 more]; HSD3B1 [PMID 1401999, 10599696, 11067870, 11454857, 12679481]; HSD3B2 [PMID 1401999, 10599696, 11067870, 11454857, 12679481]; IDH1 [PMID 1735445, 1988962, 2355017, 6361812, 7892212, 9153233 and 11 more]; IDH2 [PMID 1735445, 1988962, 2355017, 6361812, 7892212, 9153233 and 11 more]; LEFTY1 [PMID 438652, 6173037, 9153233, 10092594, 10578051, 10749848 and 10 more]; MIA3 [PMID 216417, 2537226, 6252205, 16753811]; NT5C2 [PMID 11133996, 11980911]; NUDT12 [PMID 3741411, 6884990, 9153233, 10092594, 10578051, 10817395 and 11 more]; OLAH [PMID 9153233, 9159116, 10092594, 10578051, 16103133, 16940157]; OXSM [PMID 9759482, 11980911, 14598172, 18406340]; PEPD [PMID 2317925, 11980911, 14580160, 15552267, 18340504]; PGAM1 [PMID 216417, 254224, 2537226, 6252205, 16753811, 28245076 and 1 more]; PGK1 [PMID 216417, 2537226, 6252205, 16753811]; PGK2 [PMID 216417, 2537226, 6252205, 16753811].
BAAT catalyses a step that precedes the step catalysed by PHGDH [PMID 216417, 2537226, 6252205, 10713460, 16753811]; PRPS1 [PMID 11980911]; PRPS2 [PMID 11980911]; PYCR1 [PMID 438652, 6173037, 9153233, 10092594, 10578051, 10749848 and 10 more]; PYCR2 [PMID 438652, 6173037, 9153233, 10092594, 10578051, 10749848 and 10 more]; PYCR3 [PMID 438652, 6173037, 9153233, 10092594, 10578051, 10749848 and 10 more]; RPL14 [PMID 9153233, 10092594, 10479480, 10578051, 16103133, 16940157]; RRM1 [PMID 9153233, 10092594, 10578051, 15907797, 16103133, 16940157 and 2 more]; RRM2 [PMID 9153233, 10092594, 10578051, 15907797, 16103133, 16940157 and 2 more]; RRM2B [PMID 9153233, 10092594, 10578051, 15907797, 16103133, 16940157 and 2 more]; SCD [PMID 9153233, 10092594, 10578051, 14967823, 16103133, 16940157]; SCP2 [PMID 1703300, 8034703, 8656081, 9153233, 9245689, 10092594 and 14 more]; SHMT1 [PMID 8505317, 8611185, 9038835, 11980911]; SLC11A2 [PMID 11076394, 11076396, 11980911, 14579113]; SLC13A3 [PMID 11076394, 11076396, 11980911, 14579113]; SLC25A16 [PMID 2037576, 8034703, 9153233, 10092594, 10578051, 10817395 and 14 more]; SLC27A2 [PMID 2037576, 8034703, 9153233, 9784915, 10092594, 10198260 and 28 more]; SLC27A3 [PMID 9153233, 10092594, 10578051, 10817395, 10884298, 10944470 and 10 more]; SLC27A4 [PMID 9, 2009, 9153233, 10092594, 10518211, 10578051 and 16 more]; SLC27A5 [PMID 2037576, 8034703, 9153233, 10092594, 10479480, 10578051 and 18 more]; SLC27A6 [PMID 9153233, 10092594, 10578051, 10817395, 10884298, 10944470 and 10 more]; SLC32A1 [PMID 11980911, 12750892, 15383652]; SLC36A1 [PMID 11390972, 11959859, 11980911]; SLC38A5 [PMID 11980911, 12845534, 18195088]; SLC3A2 [PMID 10734121, 10863037, 11980911, 14770310].
BAAT catalyses a step that precedes the step catalysed by SLC6A5 [PMID 11980911, 12719981]; SLC6A6 [PMID 8010975, 10884298, 11980911, 12719981]; SLC7A10 [PMID 10734121, 10863037, 11980911, 14770310]; SLC7A5 [PMID 11980911, 14770309, 14770310]; SLC7A6 [PMID 11980911, 14770309, 14770310]; SLC7A8 [PMID 10734121, 10863037, 11980911, 14770310]; SLC7A9 [PMID 10817395, 10944470, 11013297, 11076394, 11076396, 11454857 and 4 more]; SLCO1A2 [PMID 9007731, 9334206, 10817395, 10944470, 11454857, 11673457 and 1 more]; SLCO1B1 [PMID 9007731, 9334206, 10817395, 10944470, 11454857, 11673457 and 1 more]; TPP1 [PMID 3293467, 4778946, 6746633, 7171621, 11980911]; TUBA8 [PMID 3821403, 7876265, 9153233, 9827430, 10092594, 10578051 and 21 more].
BAAT controls consumption of (13E)-16-carboxy-Delta(13)-17,18,19,20-tetranor-leukotriene E4 [PMID 11673457]; 18-carboxy-19,20-dinor-leukotriene E4 [PMID 11673457]; 25-hydroxycholesterol [PMID 12679481]; 7alpha-hydroxycholest-4-en-3-one [PMID 12679481]; D-glycerate [PMID 216417, 2537226, 6252205, 16753811]; Omega-Carboxy-trinor-leukotriene B4 [PMID 11673457]; adenosine 5'-monophosphate [PMID 11980911]; behenate [PMID 9153233, 10092594, 10578051, 16103133, 16940157]; chenodeoxycholate [PMID 10817395, 10944470, 11454857, 11673457]; chenodeoxycholoyl-CoA [PMID 10817395, 10944470, 11454857, 11673457, 11980911]; cholate [PMID 10817395, 10944470, 11454857, 11673457]; choloyl-CoA(4-) [PMID 2037576, 8034703, 10817395, 10884298, 10944470, 11454857 and 5 more]; coenzyme A(4-) [PMID 9153233, 10092594, 10578051, 10817395, 10884298, 10944470 and 6 more]; deoxycholoyl-CoA(4-) [PMID 10884298, 11980911]; glycine [PMID 11980911]; glycolithocholate [PMID 11980911]; icosanoate [PMID 9153233, 10092594, 10578051, 16103133, 16940157]; icosanoyl-CoA [PMID 9153233, 10092594, 10578051, 16103133, 16940157]; lithocholate [PMID 11980911]; octadecanoate [PMID 9153233, 10092594, 10578051, 16103133, 16940157]; propionate [PMID 11013297]; propionyl-CoA(4-) [PMID 11013297]; stearoyl-CoA(4-) [PMID 9153233, 10092594, 10578051, 16103133, 16940157]; taurine [PMID 10884298, 11980911]; taurochenodeoxycholate [PMID 11980911].
BAAT controls consumption of taurodeoxycholate [PMID 10884298, 11980911]; taurolithocholate [PMID 11980911]; tetracosanoate [PMID 9153233, 10092594, 10578051, 16103133, 16940157]; tetracosanoyl-CoA [PMID 9153233, 10092594, 10578051, 16103133, 16940157].
BAAT controls production of (13E)-16-carboxy-Delta(13)-17,18,19,20-tetranor-leukotriene E4 [PMID 11673457]; 18-carboxy-19,20-dinor-leukotriene E4 [PMID 11673457]; 25-hydroxycholesterol [PMID 12679481]; 3-phosphonato-D-glycerate(3-) [PMID 216417, 2537226, 6252205, 16753811]; 7alpha-hydroxycholest-4-en-3-one [PMID 12679481]; Omega-Carboxy-trinor-leukotriene B4 [PMID 11673457]; adenosine 5'-monophosphate [PMID 11980911]; behenate [PMID 9153233, 10092594, 10578051, 16103133, 16940157]; chenodeoxycholate [PMID 10817395, 10944470, 11454857, 11673457]; chenodeoxycholoyl-CoA [PMID 10817395, 10944470, 11454857, 11673457, 11980911]; cholate [PMID 10817395, 10944470, 11454857, 11673457]; choloyl-CoA(4-) [PMID 10817395, 10944470, 11454857, 11673457]; coenzyme A(4-) [PMID 2037576, 8034703, 9153233, 10092594, 10578051, 10817395 and 11 more]; deoxycholoyl-CoA(4-) [PMID 10884298, 11980911]; glycine [PMID 11980911]; glycochenodeoxycholate [PMID 2037576, 8034703, 10884298, 11980911, 12543708, 12663868 and 1 more]; glycocholate [PMID 2037576, 8034703, 10884298, 11980911, 12543708, 12663868 and 1 more]; glycolithocholate [PMID 11980911]; icosanoate [PMID 9153233, 10092594, 10578051, 16103133, 16940157]; icosanoyl-CoA [PMID 9153233, 10092594, 10578051, 16103133, 16940157]; lithocholate [PMID 11980911]; octadecanoate [PMID 9153233, 10092594, 10578051, 16103133, 16940157]; propionate [PMID 11013297]; propionyl-CoA(4-) [PMID 11013297]; stearoyl-CoA(4-) [PMID 9153233, 10092594, 10578051, 16103133, 16940157].
BAAT controls production of taurine [PMID 10884298, 11980911]; taurochenodeoxycholate [PMID 11980911]; taurocholate [PMID 2037576, 8034703, 10884298, 11980911, 12543708, 12663868 and 1 more]; taurodeoxycholate [PMID 10884298, 11980911]; taurolithocholate [PMID 11980911]; tetracosanoate [PMID 9153233, 10092594, 10578051, 16103133, 16940157]; tetracosanoyl-CoA [PMID 9153233, 10092594, 10578051, 16103133, 16940157].